Reaction: NAD+ + H2O + 7-(dimethylamino)coumarin-4-carboxaldehyde <-> NADH + H+ + 7-(dimethylamino)coumarin-4-carboxylate (SABIO-RK)
MetaNetX Reaction: MNXR133046

Homo sapiens: aldehyde dehydrogenase (NAD+) (EC 1.2.1.3). Source: Kinetics and Specificity of Human Liver Aldehyde Dehydrogenases toward Aliphatic, Aromatic, and Fused Polycyclic Aldehydes (PMID 8605195).
  7-(dimethylamino)coumarin-4-carboxaldehyde + H2O + NAD+ => NADH + 7-(dimethylamino)coumarin-4-carboxylate + H+; tissue liver; pH 9.5, 25 °C; kcat 7.9 ± 1.333 s^-1, Km(7-(dimethylamino)coumarin-4-carboxaldehyde) 1.42e-06 ± 2.3e-07 M
Homo sapiens: aldehyde dehydrogenase (NAD+) (EC 1.2.1.3), ALDH2 (P05091). Source: Kinetics and Specificity of Human Liver Aldehyde Dehydrogenases toward Aliphatic, Aromatic, and Fused Polycyclic Aldehydes (PMID 8605195).
  7-(dimethylamino)coumarin-4-carboxaldehyde + H2O + NAD+ => 7-(dimethylamino)coumarin-4-carboxylate + H+ + NADH; tissue liver; pH 9.5, 25 °C; Km(7-(dimethylamino)coumarin-4-carboxaldehyde) 6.2e-08 ± 9e-09 M, kcat 1.3 ± 0.1667 s^-1